# S-adenosyl-L-methionine:2-polyprenyl-6-hydroxyphenol 6-O-methyltransferase
KEGG reaction R08769
Also called: S-adenosyl-L-methionine:3-(all-trans-polyprenyl)benzene-1,2-diol 2-O-methyltransferase

[Equation]
2-Polyprenyl-6-hydroxyphenol + S-Adenosyl-L-methionine <=> 2-Polyprenyl-6-methoxyphenol + S-Adenosyl-L-homocysteine

[Compounds]
  S-Adenosyl-L-methionine (C00019, C15H22N6O5S)
  S-Adenosyl-L-homocysteine (C00021, C14H20N6O5S)
  2-Polyprenyl-6-hydroxyphenol (C17551, C11H14O2(C5H8)n)
  2-Polyprenyl-6-methoxyphenol (C17552, C12H16O2(C5H8)n)

[Substrate-product pairs]
  S-Adenosyl-L-methionine / S-Adenosyl-L-homocysteine (RC00003)
  2-Polyprenyl-6-hydroxyphenol / 2-Polyprenyl-6-methoxyphenol (RC00392)

[Pathways]
  Ubiquinone and other terpenoid-quinone biosynthesis (map00130)
  Metabolic pathways (map01100)
  Biosynthesis of secondary metabolites (map01110)
  Biosynthesis of cofactors (map01240)

[Modules]
  Ubiquinone biosynthesis, prokaryotes, chorismate (+ polyprenyl-PP) => ubiquinol (M00117)

[Enzymes]
  2-polyprenyl-6-hydroxyphenol methylase (EC 2.1.1.222)

[Orthologs]
  2-polyprenyl-6-hydroxyphenyl methylase / 3-demethylubiquinone-9 3-methyltransferase (ubiG, K00568): E. coli ubiG

[Comment]
  general reaction (see R04988, n=5-9)

[Cross-references]
  RHEA: 31414
